# PIK3CA
Type: protein
Organism: Homo sapiens
Identifier: P42336
Protein name: Phosphatidylinositol 4,5-bisphosphate 3-kinase catalytic subunit alpha isoform

Curated causal relations that act on it:
1. TNF (Tumor necrosis factor) up-regulates the activity of PIK3CA (indirect).
  Evidence (PMID 10485710; Mus musculus): Tnf activates phosphatidylinositol-3-oh kinase (pi(3)k).
2. AFAP1L2 (Actin filament-associated protein 1-like 2) up-regulates the activity of PIK3CA by binding.
  Evidence (PMID 19060924; Homo sapiens, HEK-293 cell): RET/PTC induced robust tyrosine phosphorylation of XB130, which promoted its subsequent association with the p85alpha subunit of phosphatidylinositol 3-kinase (PI 3-kinase). We identified tyrosine 54 of XB130 as the major target of RET/PTC-mediated phosphorylation and a critical binding site for the SH2 domains of p85alpha.
3. ERBB3 (Receptor tyrosine-protein kinase erbB-3) up-regulates PIK3CA by binding.
  Evidence (PMID 16729043; Homo sapiens): Pi3k is the sole binding partner to six tyrosines of erbb3 and one in erbb4.
4. ERBB4 (Receptor tyrosine-protein kinase erbB-4) up-regulates PIK3CA by binding.
  Evidence (PMID 16729043; Homo sapiens): Pi3k is the sole binding partner to six tyrosines of erbb3 and one in erbb4.
5. GAB1 (GRB2-associated-binding protein 1) up-regulates PIK3CA by binding.
  Evidence (PMID 11043767; Homo sapiens): We have shown that gab1 colocalizes pi3k with sh2 domain-containing inositol phosphatase (ship) and shp2, two enzymes that regulate pi3k-dependent signaling. The src homology 2 (sh2) domain of the phosphatidylinositol 3-kinase (pi3k) regulatory subunit binds gab1 in a phosphorylation-independent manner. Moreover, the regulatory subunit of pi3k can mediate the association of gab1 and receptor protein-tyrosine kinases including the insulin, egf, and ngf receptors, all of which phosphorylate gab1.
6. GAB2 (GRB2-associated-binding protein 2) up-regulates PIK3CA by binding.
  Evidence (PMID 24737791; Homo sapiens, T-lymphocyte, leukemia cell, lymphoma cell): The signaling mechanism utilizes an adaptor protein, shc, which binds to a phosphotyrosine residue on the il-2/15r?, Resulting in activation of grb2 and onto akt via the shc-grb2-gab2-pi3k-akt signaling pathway to increase cell proliferation and/or survival
7. GNB1 (Guanine nucleotide-binding protein G(I)/G(S)/G(T) subunit beta-1) up-regulates PIK3CA by binding.
  Evidence (PMID 16537363; Homo sapiens, neuron): Gbetagamma subunits released from gi can activate pi3k (phosphoinositide 3-kinase), and can be therefore implicated in smo-dependent activation of akt
8. GNB3 (Guanine nucleotide-binding protein G(I)/G(S)/G(T) subunit beta-3) up-regulates PIK3CA by binding.
  Evidence (PMID 14668344; Homo sapiens): Expression of the g__ sequestrant, _-transducin, inhibits both ras activation and membrane translocation of _-arrestin1, suggesting that g__ dimers from g_i2 and g_q activate different effectors to coordinately regulate the pi 3-kinase/akt pathway. , these data indicate that _-thrombin stimulates rapid pi 3-kinase activity and akt phosphorylation by the g__ dimers released from a ptx-sensitive g protein.
9. GNG12 (Guanine nucleotide-binding protein G(I)/G(S)/G(O) subunit gamma-12) up-regulates PIK3CA by binding.
  Evidence (PMID 16293724; Homo sapiens, colonic cancer cell): We show that pge2 stimulates colon cancer cell growth through its heterotrimeric guanine nucleotide-binding protein (g protein)coupled receptor, ep2, by a signaling route that involves the activation of phosphoinositide 3-kinase and the protein kinase akt by free g protein bg subunits and the direct association of the g protein as subunit with the regulator of g protein signaling (rgs) domain of axin.
10. GNG2 (Guanine nucleotide-binding protein G(I)/G(S)/G(O) subunit gamma-2) up-regulates PIK3CA by binding.
  Evidence (PMID 16537363; Homo sapiens, neuron): Gbetagamma subunits released from gi can activate pi3k (phosphoinositide 3-kinase), and can be therefore implicated in smo-dependent activation of akt.
  Evidence (PMID 17419683; Homo sapiens): Gbetagamma subunits released from gi can activate pi3k (phosphoinositide 3-kinase), and can be therefore implicated in smo-dependent activation of akt.
11. GNG3 (Guanine nucleotide-binding protein G(I)/G(S)/G(O) subunit gamma-3) up-regulates PIK3CA by binding.
  Evidence (PMID 16537363; Homo sapiens): Gbetagamma subunits released from gi can activate pi3k (phosphoinositide 3-kinase), and can be therefore implicated in smo-dependent activation of akt
  Evidence (PMID 17419683; Homo sapiens): Gbetagamma subunits released from gi can activate pi3k (phosphoinositide 3-kinase), and can be therefore implicated in smo-dependent activation of akt
12. GNGT1 (Guanine nucleotide-binding protein G(T) subunit gamma-T1) up-regulates PIK3CA by binding.
  Evidence (PMID 17419683; Homo sapiens): Gbetagamma subunits released from gi can activate pi3k (phosphoinositide 3-kinase), and can be therefore implicated in smo-dependent activation of akt
  Evidence (PMID 16537363; Homo sapiens): Gbetagamma subunits released from gi can activate pi3k (phosphoinositide 3-kinase), and can be therefore implicated in smo-dependent activation of akt
13. HRAS (GTPase HRas) up-regulates PIK3CA by binding.
  Evidence (PMID 8052307; Homo sapiens): In vivo, dominant negative ras mutant n17 inhibits growth factor induced production of 3' phosphorylated phosphoinositides in pc12 cells, and transfection of ras, but not raf, into cos cells results in a large elevation in the level of these lipids. Grb2 binds and activates sos, which then activates ras, and this activates p110 independently of p85. it was also described that ras interacts with pi3k in a direct manner. lysine residue 227 is essential for the interaction of ras with pi3k
14. HRAS (GTPase HRas) up-regulates the activity of PIK3CA by binding.
  Evidence (PMID 8052307; Chlorocebus aethiops, COS cell): In vivo, dominant negative ras mutant n17 inhibits growth factor induced production of 3' phosphorylated phosphoinositides in pc12 cells, and transfection of ras, but not raf, into cos cells results in a large elevation in the level of these lipids. Grb2 binds and activates sos, which then activates ras, and this activates p110 independently of p85. it was also described that ras interacts with pi3k in a direct manner. lysine residue 227 is essential for the interaction of ras with pi3k
15. IRS1 (Insulin receptor substrate 1) up-regulates the activity of PIK3CA by binding.
  Evidence (PMID 20966354; Homo sapiens): Irs proteins are capable of both regulating and activating pi3k, depending on the cell of origin.
16. IRS2 (Insulin receptor substrate 2) up-regulates the activity of PIK3CA by binding.
  Evidence (PMID 22810696; Homo sapiens): These results strongly suggest that the IGF2–IGF1R–IRS2 axis signals to PI3K in CRC and imply that therapeutic targeting of the pathway could act to block PI3K activity in this subset of patients.
17. ITGB4 (Integrin beta-4) up-regulates PIK3CA by binding.
  Evidence (PMID 9428518; Homo sapiens): Stable expression of alpha6beta4 increased carcinoma invasion in a pi3k-dependent manner, and transient expression of a constitutively active pi3k increased invasion in the absence of alpha6beta4. Ligation of alpha6beta4 stimulated significantly more pi3k activity than ligation of beta1 integrins, establishing specificity among integrins for pi3k activation.
18. KRAS (GTPase KRas) up-regulates PIK3CA by binding.
  Evidence (PMID 21779497; Homo sapiens): Grb2 binds and activates sos, which then activates ras, and this activates p110 independently of p85./it was also described that ras interacts with pi3k in a direct manner./lysine residue 227 is essential for the interaction of ras with pi3k phosphatidylinositol 3-kinase (pi3k) is one of the main effector pathways of ras, regulating cell growth, cell cycle entry, cell survival, cytoskeleton reorganization, and metabolism.
19. LAT (Linker for activation of T-cells family member 1) up-regulates the activity of PIK3CA by binding; regulator modified by phosphorylation:Tyr161;Tyr200.
  Evidence (PMID 11368773; Homo sapiens): By substituting these tyrosine residues in LAT with phenylalanine and by utilizing phosphorylated peptides derived from these sites, we mapped the tyrosine residues in LAT required for the direct interaction and activation of Vav, p85/p110alpha and phospholipase Cgamma1 (PLCgamma1). Our results indicate that Tyr(226) and Tyr(191) are required for Vav binding, whereas Tyr(171) and Tyr(132) are necessary for association and activation of phosphoinositide 3-kinase activity and PLCgamma1 respectively.
20. NRAS (GTPase NRas) up-regulates the activity of PIK3CA by binding.
  Evidence (PMID 21779497; Homo sapiens): Grb2 binds and activates sos, which then activates ras, and this activates p110 independently of p85./it was also described that ras interacts with pi3k in a direct manner./lysine residue 227 is essential for the interaction of ras with pi3k
21. PIK3AP1 (Phosphoinositide 3-kinase adapter protein 1) up-regulates PIK3CA by binding.
  Evidence (PMID 22187458; Homo sapiens, macrophage): This accumulation of tyrosine-phosphorylated bcap at the membrane with its associated pi3k would then allow for the catalysis of ptd ins p2 to ptd ins p3 and downstream pi3k-dependent signals. Therefore, bcap is an essential activator of the pi3k pathway downstream of tlr signaling, providing a brake to limit potentially pathogenic excessive tlr responses.
22. PIK3R1 (Phosphatidylinositol 3-kinase regulatory subunit alpha) up-regulates the activity of PIK3CA by binding.
  Evidence (PMID 14665640; Chlorocebus aethiops, COS cell): Signal transduction pathways triggered by Tie2 have been extensively examined. Tyr-1101of Tie2 directly associates in a phosphotyrosine (pTyr)-dependent manner with the p85 regulatory subunit of phosphatidylinositol (PI) 3-kinase, which in turn activate PI 3-kinase, leading to cell motility and survival
23. PIK3R3 (Phosphatidylinositol 3-kinase regulatory subunit gamma) up-regulates PIK3CA by binding.
  Evidence (PMID 9415396; Homo sapiens): The region between the src homology 2 (sh2) domains of p55pik bound to the nh2 terminus region of p110alpha
24. TRAF6 (TNF receptor-associated factor 6) up-regulates the activity of PIK3CA by ubiquitination.
  Evidence (PMID 29729098; Homo sapiens): In contrast to NEDD4L, overexpression of TRAF6 increases the stability of PIK3CA protein and promotes PI3K activation. TRAF6 ubiquitinates PIK3CA in vivo.
25. PTEN (Phosphatidylinositol 3,4,5-trisphosphate 3-phosphatase and dual-specificity protein phosphatase PTEN) down-regulates the activity of PIK3CA (indirect).
  Evidence (PMID 18794881; Homo sapiens): The pten tumour suppressor is a lipid and protein phosphatase that inhibits phosphoinositide 3-kinase (pi3k)-dependent by dephosphorylating phosphatidylinositol 3,4,5-trisphosphate (ptdinsp(3)).
26. DAB2IP (Disabled homolog 2-interacting protein) down-regulates the activity of PIK3CA by binding.
  Evidence (PMID 27858941; Homo sapiens): DAB2IP inhibits the PI3K–AKT axis by directly interacting with both proteins, reducing phosphorylation and activation of AKT. The GAP activity of DAB2IP can further enforce inhibition of the PI3K–AKT axis by reducing Ras-dependent activation of PI3K p110α subunit.
27. (2S)-N1-[5-(2-tert-butyl-4-thiazolyl)-4-methyl-2-thiazolyl]pyrrolidine-1,2-dicarboxamide (chemical) down-regulates PIK3CA by chemical inhibition.
  Evidence (Other; Homo sapiens; Selleck)
28. 1-[4-[[2-(2-amino-5-pyrimidinyl)-7-methyl-4-(4-morpholinyl)-6-thieno[3,2-d]pyrimidinyl]methyl]-1-piperazinyl]-2-hydroxy-1-propanone (chemical) down-regulates PIK3CA by chemical inhibition.
  Evidence (Other; Homo sapiens; Selleck)
29. BKM120 (chemical) down-regulates PIK3CA by chemical inhibition.
  Evidence (Other; Homo sapiens; Selleck)
30. CH5132799 (chemical) down-regulates PIK3CA by chemical inhibition.
  Evidence (Other; Homo sapiens; Selleck)
31. CUDC-907 (chemical) down-regulates PIK3CA by chemical inhibition.
  Evidence (Other; Homo sapiens; Selleck)
32. D-106669 (chemical) down-regulates PIK3CA by chemical inhibition.
  Evidence (Other; Homo sapiens; Selleck)
33. GSK1059615 (chemical) down-regulates PIK3CA by chemical inhibition.
  Evidence (Other; Homo sapiens; Selleck)
34. GSK2126458 (chemical) down-regulates PIK3CA by chemical inhibition.
  Evidence (Other; Homo sapiens; Selleck)
35. IC-87114 (chemical) down-regulates PIK3CA by chemical inhibition.
  Evidence (Other; Homo sapiens; Selleck)
36. PI-103 (chemical) down-regulates PIK3CA by chemical inhibition.
  Evidence (Other; Homo sapiens; Selleck)
37. PI-103 (chemical) down-regulates the activity of PIK3CA by chemical inhibition.
  Evidence (PMID 22037378; in vitro): Our data set represents the most detailed comprehensive assessment of the reactivity of known and clinical kinase inhibitors across the kinome published to date.   The data also show that for at least 15 of the 27 kinases that are the primary, intended targets for the compounds tested and that are represented in the assay panel, selective inhibitors, as assessed by both absolute selectivity across the kinome and selectivity relative to the primary target, are among the 72 tested here.
38. PIK-75 Hydrochloride (chemical) down-regulates PIK3CA by chemical inhibition.
  Evidence (Other; Homo sapiens; Selleck)
39. PIK-90 (chemical) down-regulates PIK3CA by chemical inhibition.
  Evidence (Other; Homo sapiens; Selleck)
40. PKI-402 (chemical) down-regulates PIK3CA by chemical inhibition.
  Evidence (Other; Homo sapiens; Selleck)
41. PKI-587 (chemical) down-regulates PIK3CA by chemical inhibition.
  Evidence (Other; Homo sapiens; Selleck)
42. PP121 (chemical) down-regulates PIK3CA by chemical inhibition.
  Evidence (Other; Homo sapiens; Selleck)
43. XL147 (chemical) down-regulates PIK3CA by chemical inhibition.
  Evidence (Other; Homo sapiens; Selleck)
44. XL765 (chemical) down-regulates PIK3CA by chemical inhibition.
  Evidence (Other; Homo sapiens; Selleck)
45. ZSTK-474 (chemical) down-regulates PIK3CA by chemical inhibition.
  Evidence (Other; Homo sapiens; Selleck)
46. dactolisib (chemical) down-regulates PIK3CA by chemical inhibition.
  Evidence (PMID 21803746; Homo sapiens, melanoma cell; ATP-competitive inhibitor of PI3K and mTOR): The dual pi3k and mtorc1/2 inhibitor bez235 was highly specific
47. pictrelisib (chemical) down-regulates PIK3CA by chemical inhibition.
  Evidence (PMID 21876152; Homo sapiens, breast): Currently, several pi3k inhibitors, including gdc0941 (genentech) and bez235 (novartis pharmaceuticals), have entered phase i clinical trials, and in addition, isoform-specific compounds are being developed
48. pictrelisib (chemical) down-regulates the activity of PIK3CA by chemical inhibition.
  Evidence (PMID 22037378; in vitro): Our data set represents the most detailed comprehensive assessment of the reactivity of known and clinical kinase inhibitors across the kinome published to date.   The data also show that for at least 15 of the 27 kinases that are the primary, intended targets for the compounds tested and that are represented in the assay panel, selective inhibitors, as assessed by both absolute selectivity across the kinome and selectivity relative to the primary target, are among the 72 tested here.
49. torkinib (chemical) down-regulates the activity of PIK3CA by chemical inhibition.
  Evidence (PMID 22037378; in vitro): Our data set represents the most detailed comprehensive assessment of the reactivity of known and clinical kinase inhibitors across the kinome published to date.   The data also show that for at least 15 of the 27 kinases that are the primary, intended targets for the compounds tested and that are represented in the assay panel, selective inhibitors, as assessed by both absolute selectivity across the kinome and selectivity relative to the primary target, are among the 72 tested here.
50. wortmannin (chemical) down-regulates PIK3CA by chemical inhibition.
  Evidence (PMID 7503989; Homo sapiens): Wortmannin inhibited the activity of partially purified pi3-kinase from calf thymus, as well as the pi3-kinase activity in anti-pi3-kinase p85 immunoprecipitates from rbl-2h3 cells, at a concentration as low as 1.0 nm and with ic50 values of 3.0 nm.
  Evidence (PMID 8162590; Homo sapiens): The microbial product wortmannin and some of its analogues have been shown to be potent inhibitors of phosphatidylinositol-3-kinase.
51. MAP4K4 (Mitogen-activated protein kinase kinase kinase kinase 4) down-regulates the activity of PIK3CA by phosphorylation at Thr1061 (KMDWIFHtIKQHALN).
  Evidence (PMID 38060450; in vitro): MST1/2 and HGK inhibit catalytic activity of p110α through phosphorylation at T1061
52. STK3 (Serine/threonine-protein kinase 3) down-regulates the activity of PIK3CA by phosphorylation at Thr1061 (KMDWIFHtIKQHALN).
  Evidence (PMID 38060450; in vitro): MST1/2 and HGK inhibit catalytic activity of p110α through phosphorylation at T1061
53. STK4 (Serine/threonine-protein kinase 4) down-regulates the activity of PIK3CA by phosphorylation at Thr1061 (KMDWIFHtIKQHALN).
  Evidence (PMID 38060450; in vitro): MST1/2 and HGK inhibit catalytic activity of p110α through phosphorylation at T1061